MNXR100817: Transport of L-Isoleucine by LAT1 in association with 4F2hc, across the apical surface of the memebranes and Amino Acid-Polyamine-Organocation (APC)

Reaction: L-leucine [side 1] + L-isoleucine [side 2] = L-leucine [side 2] + L-isoleucine [side 1]
Mass and charge balanced. Transport between compartments.
Compounds:
- L-leucine (MNXM1106761; chebi:57427), C6H13NO2, charge 0, SMILES CC(C)C[C@H]([NH3+])C(=O)[O-]
- L-isoleucine (MNXM728337; chebi:58045), C6H13NO2, charge 0, SMILES CC[C@H](C)[C@H]([NH3+])C(=O)[O-]
EC numbers: 2.A.3.8.1

The same reaction in each source database:
- BiGG ILELAT1tc (Transport of L-Isoleucine by LAT1 in association with 4F2hc, across the apical surface of the memebranes and Amino Acid-Polyamine-Organocation (APC)): L-Isoleucine [cytosol] + L-Leucine [extracellular] = L-Leucine [cytosol] + L-Isoleucine [extracellular]
- VMH ILELAT1tc: L-isoleucine [extracellular] + L-leucine [cytosol] => L-isoleucine [cytosol] + L-leucine [extracellular]
- VMH r1647: L-isoleucine [cytosol] + L-leucine [extracellular] => L-isoleucine [extracellular] + L-leucine [cytosol]
